S-adenosyl-L-methionine:reumycin N1-methyltransferase (toxoflavin-forming)
KEGG reaction R12158

[Equation]
S-Adenosyl-L-methionine + Reumycin <=> S-Adenosyl-L-homocysteine + Toxoflavine

[Compounds]
  S-Adenosyl-L-methionine (C00019, C15H22N6O5S)
  S-Adenosyl-L-homocysteine (C00021, C14H20N6O5S)
  Toxoflavine (C16789, C7H7N5O2)
  Reumycin (C21957, C6H5N5O2)

[Substrate-product pairs]
  S-Adenosyl-L-methionine / S-Adenosyl-L-homocysteine (RC00003)
  Toxoflavine / Reumycin (RC03531)

[Enzymes]
  toxoflavin synthase (EC 2.1.1.349)

[Orthologs]
  toxoflavin synthase (toxA, K20331)

[Cross-references]
  RHEA: 56855
